Ortholog: fibronectin type III domain-containing protein 3
KEGG ortholog K24485
Symbol: FNDC3

## Functional classification
  KEGG Orthology (KO) > Brite Hierarchies > Protein families: signaling and cellular processes > Domain-containing proteins not elsewhere classified
  Domain-containing proteins not elsewhere classified > Fibronectin (FN) domain-containing proteins > Fibronectin type III domain-containing proteins

## Genes in model organisms
  Homo sapiens (human): FNDC3A, FNDC3B
  Mus musculus (house mouse): Fndc3a, Fndc3b
  Drosophila melanogaster (fruit fly): mtgo
  Rattus norvegicus (rat): Fndc3b, Fndc3a
  Danio rerio (zebrafish): fndc3a, fndc3bb, fndc3ba

## References
  Carrouel F et al. HUGO (FNDC3A): a new gene overexpressed in human odontoblasts. J Dent Res 87:131-6 (2008) doi:10.1177/154405910808700209
